Complex: Nucleosome, variant H3.1t-H2A.2-H2B.1
Organism: Homo sapiens
Complex Portal accession: CPX-2564
Assembly: Heterooctamer

Nucleosomes wrap and compact DNA into chromatin, limiting DNA accessibility to the cellular machineries which require DNA as a template. Histones thereby play a central role in transcription regulation, DNA repair, DNA replication and chromosomal stability.

Properties: 1.65 tight superhelical turns of 147 base pairs of DNA are wrapped around a histone octamer to form the nucleosome core. The H3-H4 heterodimers pair to form a tetramer through interactions of a four-helix bundle (alpha2 and alpha3 of H3 from each dimer). The association of this (H3-H4)2 tetramer with DNA is the first step in nucleosome assembly. Each H2A-H2B heterodimer binds to the (H3-H4)2 tetramer via another, homologous, four-helix bundle (alpha2 and alpha3 from both H2B and H4), joining the H2B and H4 histone folds

Gene Ontology: chromatin organization (GO:0006325); nucleosome (GO:0000786)

Components:
1. double-stranded DNA (CHEBI:4705), 1 copy
2. H2AC4 (Histone H2A type 1-B/E, UniProt P04908), 2 copies
3. H2BC11 (Histone H2B type 1-J, UniProt P06899), 2 copies
4. H4C1 (Histone H4, UniProt P62805), 2 copies
5. H3-4 (Histone H3.1t, UniProt Q16695), 2 copies

Evidence: physical interaction evidence used in manual assertion (ECO:0000353); wwpdb:3a6n
References: PMID 20498094